# C1c-C2b:X-*:C1c+X-C2c+X; C1c-C2c:*-*:C1c+C8y+C8y-C2b+C8y+C8y
KEGG reaction class RC01351 (atom-type changes at the reaction centre, the different atoms and the matched atoms)

Substrate-product pairs
* TDE / 1-Chloro-2,2-bis(4'-chlorophenyl)ethylene

Reactions
* TDE <=> 1-Chloro-2,2-bis(4'-chlorophenyl)ethylene + Hydrochloric acid (R05384)
